hexabromodiphenyl ether 154
Mus musculus, Comparative Toxicogenomics Database, MeSH C533761

Interactions in context:
- hexabromodiphenyl ether 154 inhibits the reaction [Tetrachlorodibenzodioxin results in increased activity of AHR protein] (PMID 16601081)
- hexabromodiphenyl ether 154 inhibits the reaction [Tetrachlorodibenzodioxin results in increased activity of CYP1A1 protein] (PMID 16601081)
